MNXR113033: (2E,6E)-farnesyl-diphosphate diphosphate-lyase [(3R,6E)-nerolidol-forming]

Reaction: diphosphate (MNXM11) + (3R,6E)-nerolidol (MNXM4176) = (2E,6E)-farnesyl diphosphate (MNXM1363833) + H2O (WATER)
Mass and charge balanced.
Compounds:
- diphosphate (MNXM11; chebi:33019), HO7P2, charge -3, SMILES [H]OP(=O)([O-])OP(=O)([O-])[O-]
- (3R,6E)-nerolidol (MNXM4176; chebi:59959), C15H26O, charge 0, SMILES C=C[C@](C)(O)CC/C=C(\C)CCC=C(C)C
- (2E,6E)-farnesyl diphosphate (MNXM1363833; chebi:175763), C15H25O7P2, charge -3, SMILES CC(C)=CCC/C(C)=C/CC/C(C)=C/COP(=O)([O-])OP(=O)([O-])[O-]
- H2O (WATER; mnx:WATER), H2O, charge 0, SMILES [H]O[H]
EC numbers: 4.2.3.49 ((3R,6E)-nerolidol synthase)

The same reaction in each source database:
- KEGG R09618 ((2E,6E)-farnesyl-diphosphate diphosphate-lyase [(3R,6E)-nerolidol-forming]): trans,trans-Farnesyl diphosphate + H2O <=> (3R,6E)-Nerolidol + Diphosphate
- MetaCyc RXN-11575: (2E,6E)-farnesyl diphosphate + H2O => (3R,6E)-nerolidol + diphosphate
- Rhea 27534: (2E,6E)-farnesyl diphosphate + H2O = (3R,6E)-nerolidol + diphosphate
- ModelSEED rxn16460 ((2E,6E)-farnesyl-diphosphate diphosphate-lyase [(3R,6E)-nerolidol-forming]; (3R,6E)-nerolidol synthase; R09618; terpene synthase 1): H2O + Farnesyldiphosphate = PPi + H+ + (3R,6E)-Nerolidol
